Relations of Homo sapiens AFTPH in Comparative Toxicogenomics Database, through Pathway Commons
This database curates links between chemicals and genes. Its gene-to-gene pairs are inferred by rule, often only because both genes are linked to the same chemical, so the cited papers may not show a direct effect.

AFTPH has its expression controlled by INS [PMID 28628672].
AFTPH is affected by 1-nitropyrene [PMID 19041380]; 3-isobutyl-1-methyl-7H-xanthine [PMID 28628672]; Arsenic Trioxide [PMID 20458559]; FR900359 [PMID 37730182]; N(alpha)-methyl-L-tryptophan [PMID 31054353]; Resveratrol [PMID 25888808]; aflatoxin B1 [PMID 27153756]; all-trans-retinoic acid [PMID 23724009, 33167477]; aristolochic acid A [PMID 33212167]; benzo[a]pyrene [PMID 27901495]; benzo[a]pyrene diol epoxide I [PMID 19150397]; bisphenol A [PMID 31601247]; bisphenol F [PMID 28628672, 31601247]; caffeine [PMID 35688186]; cannabidiol [PMID 27918106]; copper(II) sulfate [PMID 19549813]; coumarin [PMID 35688186]; cyclosporin A [PMID 25562108]; dexamethasone [PMID 28628672]; dicrotophos [PMID 28302478]; doxorubicin [PMID 29803840]; fulvestrant [PMID 31601247]; hydrogen peroxide [PMID 20044591]; indometacin [PMID 28628672]; lead(0) [PMID 19921347].
AFTPH is affected by methylmercury chloride [PMID 28001369]; sunitinib [PMID 31533062]; valproic acid [PMID 25979313, 29154799].